Pathway figure: mTOR and MAPK pathways
Paper: Translational Research in Endocrine Surgery. Scott K. Sherman, et al. Surg Oncol Clin N Am. ;22(4):857-884. PMC3794713, F2
Text mining of the figure suggests these Homo sapiens genes: GRB2, PTEN, TSC2, TSC1, RHEB

Caption: mTOR and MAPK pathways. Receptor tyrosine kinases (RTKs) activate Ras or PI3K. Ras activates the MAPK cascade of Raf (including BRAF), MEK, and ERK kinases, leading to cell survival, gene transcription, and proliferation. Activated PI3K phosphorylates PIP2 to PIP3 (Phosphatidylinositol bis- and tris- phosphate). PTEN dephosphorylates PIP3 to PIP2, inhibiting its signal. PIP3 activates Akt, which causes dissociation of TSC2 from TSC1, releasing inhibition of RHEB (Ras Homolog Enriched in Brain), which then activates mTORC1. Rapamycin analogues such as everolimus inhibit mTOR proteins. Crosstalk between MAPK and PI3K pathways is indicated (Ras/PI3K, ERK/mTORC1, and Akt/Raf). Adapted from Gadgeel SM, Wozniak A. Preclinical Rationale for PI3K/Akt/mTOR Pathway Inhibitors as Therapy for Epidermal Growth Factor Receptor Inhibitor-Resistant Non-Small-Cell Lung Cancer. Clin Lung Cancer. 2013; with permission (see also).
